Pathway figure: A new SLIT/miR-218/(NFKB/POU2F2/ROBO1) signalling pathway promotes gastric cancer (GC) metastasis
Paper: POU2F2-oriented network promotes human gastric cancer metastasis. Si-Meng Wang, et al. Gut. 2016 Sep;65(9):1427-1438. PMC5036257, F7
Possible Homo sapiens genes, matched automatically to the figure's text: SLIT3, SLIT2, POU2F2
Possible Mus musculus genes, matched automatically to the figure's text: Slit3, Slit2, Mir218, Pou2f2

Caption: A new SLIT/miR-218/(NF-κB/POU2F2/ROBO1) signalling pathway promotes gastric cancer (GC) metastasis. During GC development, change in SLIT3 gene expression decreases the expression of miR-218, which removes the inhibitory effect on the translation of IKK-β, POU2F2 and ROBO1. The expressions of IKK-β, POU2F2, and ROBO1 are upregulated. In particular, the upregulated IKK-β activates nuclear factor (NF)-κB, which further promotes the upregulation of POU2F2 and ROBO1. ROBO1 interacts with the SLIT2 ligand, which activates the SLIT2/ROBO1 signalling pathway, thus promoting GC metastasis.
